Schematic mechanism of DOX chemoresistance in ERAlpha-positive breast cancer cells
Estrogen Receptor α Mediates Doxorubicin Sensitivity in Breast Cancer Cells by Regulating E-Cadherin. Xiaoqing Wan, et al. Front Cell Dev Biol. 2021;9:583572. PMC7889969, Figure 6

A schematic mechanism of DOX chemoresistance in ERα-positive breast cancer cells. In ERα-positive breast cancer cells, DOX treatment switches on ERα-mediated EMT pathway. Through ERα, DOX increases EMT key transcription factors, Snail and Twist, resulting in the decrease of E-cadherin and promoting EMT in ERα-positive breast cancer cells. Cells undergoing EMT exhibit DOX-resistance.

Text mining of the figure suggests these Homo sapiens genes: TWIST1, SNAI1, CDH1
